A KEGG ortholog group

## Reactions catalysed
* Propanoyl-CoA + Succinate <=> Succinyl-CoA + Propanoate (R11773)

## Pathways
* Propanoate metabolism (map00640)
* Metabolic pathways (map01100)

## Functional classification
* Enzymes > 2. Transferases > 2.8  Transferring sulfur-containing groups > 2.8.3  CoA-transferases > 2.8.3.27  propanoyl-CoA:succinate CoA transferase

This ortholog is propionyl-CoA:succinyl-CoA transferase.
KEGG ortholog K22214
Symbol: scpC
EC: 2.8.3.27

## Genes in model organisms
* Escherichia coli K-12 MG1655: scpC

## Cross-references
* COG: COG0427
* GO: 0043821

## References
* Haller T et al. Discovering new enzymes and metabolic pathways: conversion of succinate to propionate by Escherichia coli. Biochemistry 39:4622-9 (2000) PMID:10769117
